MetaCyc pathway: xylan biosynthesis

4 reactions in ModelSEED biochemistry, ordered through shared intermediates.

1. rxn06535 | UDP-D-xylose:1,4-beta-D-xylan 4-beta-D-xylosyltransferase | UDP => UDP-xylose | EC 2.4.2.24
2. rxn25365 | RXN-9093.c | 1-4-beta-Xylan + UDP-L-ARABINOSE <=> UDP + Arabinoxylan | EC 2.4.2.-
3. rxn25366 | RXN-9094.c | UDPglucuronate + 1-4-beta-Xylan <=> UDP + Glucuronoxylans | EC 2.4.1.-
4. rxn45177 | unnamed reaction | UDP-L-arabinose + 1-4-beta-Xylan <=> UDP + Arabinoxylan

Classes: Cell Structure Biosynthesis

Contained in: Secondary Cell Wall; Plant Cell Structures